Signed pathway graph from Reactome. Organism: Homo sapiens.

- H2O activates or gives rise to (+) PLAUR; Long-chain fatty acid
- (ethanolamineP) mannose (a1-2) mannose (a1-6) (ethanolamineP) mannose (a1-4) glucosaminyl-acyl-PI activates or gives rise to (+) PLAUR
- GPI transamidase activates or gives rise to (+) PLAUR
- PLAUR activates or gives rise to (+) PLAUR; Long-chain fatty acid
- PGAP1 activates or gives rise to (+) Long-chain fatty acid

Genes (3): GPI, PGAP1, PLAUR

Pathway: Attachment of GPI anchor to uPAR